bisphenol A
Prodiamesa olivacea, Comparative Toxicogenomics Database, MeSH C006780

Bisphenol A results in decreased expression of mRNA:
- CAT, CYP4G15 (PMID 32861021)
